zymosterol biosynthesis (MetaCyc pathway; reactions matched in BKMS-react)

1. 4,4-dimethyl-5alpha-cholesta-8,24-dien-3beta-ol + NADP+ = 4,4-dimethyl-5alpha-cholesta-8,14,24-trien-3beta-ol + NADPH + H+
   enzyme: DELTA14-sterol reductase (EC 1.3.1.70) [Homo sapiens TM7SF2, LBR; Mus musculus Tm7sf2, Lbr; Saccharomyces cerevisiae S288C ERG24; Arabidopsis thaliana FK]
   note: This enzyme acts on a range of steroids with a 14(15)-double bond.; natural substrates
   ids: KEGG R05639; MetaCyc RXN66-306; BRENDA BR29447
2. 4alpha-carboxy-4beta-methyl-5alpha-cholesta-8,24-dien-3beta-ol + NADP+ = 3-dehydro-4-methylzymosterol + NADPH + CO2
   enzyme: 3beta-hydroxysteroid-4alpha-carboxylate 3-dehydrogenase (decarboxylating) (EC 1.1.1.170) [Homo sapiens NSDHL; Mus musculus Nsdhl; Saccharomyces cerevisiae S288C ERG26; Arabidopsis thaliana 3BETAHSD/D3]
   note: natural substrates
   ids: KEGG R07494; MetaCyc RXN66-313; BRENDA BS422640
3. 4alpha-carboxy-4beta-methyl-5alpha-cholesta-8,24-dien-3beta-ol + NAD+ = 3-dehydro-4-methylzymosterol + NADH + CO2
   enzyme: 3beta-hydroxysteroid-4alpha-carboxylate 3-dehydrogenase (decarboxylating) (EC 1.1.1.170) [Homo sapiens NSDHL; Mus musculus Nsdhl; Saccharomyces cerevisiae S288C ERG26; Arabidopsis thaliana 3BETAHSD/D3]
   note: natural substrates
   ids: MetaCyc RXN66-313_WOP
4. 4alpha-methylzymosterol + NADP+ = 3-dehydro-4-methylzymosterol + NADPH + H+
   enzyme: 3beta-hydroxysteroid 3-dehydrogenase (EC 1.1.1.270) [Homo sapiens HSD3B1, AKR1C1, HSD17B7, DHRS11; Mus musculus Hsd3b1, Hsd3b4, Hsd3b5, Hsd17b7, Dhrs11; Saccharomyces cerevisiae S288C ERG27]
   note: natural substrates
   ids: KEGG R07495; MetaCyc RXN66-314; BRENDA BS422645
5. 4alpha-Methylzymosterol + 6 Ferrocytochrome b5 + 3 Oxygen + 6 H+ <=> 4alpha-Carboxy-5alpha-cholesta-8,24-dien-3beta-ol + 6 Ferricytochrome b5 + 4 H2O
   enzyme: 4alpha-methylsterol monooxygenase (EC 1.14.18.9) [Homo sapiens MSMO1; Mus musculus Msmo1; Arabidopsis thaliana SMO1-1, SMO1-2, SMO1-3, SMO2-1, SMO2-2]
   note: Requires cytochrome b5. Also acts on 4α-methyl-5α-cholest-7-en-3β-ol. The sterol can be based on cycloartenol as well as lanosterol.; natural substrates, protein
   ids: MetaCyc RXN-13709
6. 14-Demethyllanosterol + 6 Ferrocytochrome b5 + 3 Oxygen + 6 H+ <=> 4alpha-Methylzymosterol-4-carboxylate + 6 Ferricytochrome b5 + 4 H2O
   enzyme: 4alpha-methylsterol monooxygenase (EC 1.14.18.9) [Homo sapiens MSMO1; Mus musculus Msmo1; Arabidopsis thaliana SMO1-1, SMO1-2, SMO1-3, SMO2-1, SMO2-2]
   note: natural substrates, protein
   ids: KEGG R07509; MetaCyc RXN-13712
7. lanosterol + dioxygen + reduced [NADPH-hemoprotein reductase] = 4,4-dimethyl-5-alpha-cholesta-8,14,24-trien-3-beta-ol + formate + oxidized [NADPH-hemoprotein reductase] + H2O + H+
   enzyme: sterol 14alpha-demethylase (EC 1.14.14.154) [Homo sapiens CYP51A1; Mus musculus Cyp51a1; Saccharomyces cerevisiae S288C ERG11; Arabidopsis thaliana CYP51G1]
   note: natural substrates, generic, protein
   ids: MetaCyc RXN3O-130
8. 4alpha-carboxy-5alpha-cholesta-8,24-dien-3beta-ol + NADP+ = 5alpha-cholesta-8,24-dien-3-one + NADPH + CO2
   enzyme: 3beta-hydroxysteroid-4alpha-carboxylate 3-dehydrogenase (decarboxylating) (EC 1.1.1.170) [Homo sapiens NSDHL; Mus musculus Nsdhl; Saccharomyces cerevisiae S288C ERG26; Arabidopsis thaliana 3BETAHSD/D3]
   note: natural substrates
   ids: MetaCyc RXN66-318; BRENDA BS422642
9. 4alpha-carboxy-5alpha-cholesta-8,24-dien-3beta-ol + NAD+ = zymosterone + NADH + CO2
   enzyme: 3beta-hydroxysteroid-4alpha-carboxylate 3-dehydrogenase (decarboxylating) (EC 1.1.1.170) [Homo sapiens NSDHL; Mus musculus Nsdhl; Saccharomyces cerevisiae S288C ERG26; Arabidopsis thaliana 3BETAHSD/D3]
   note: natural substrates
   ids: MetaCyc RXN66-318_WOP
10. zymosterone + NADPH = zymosterol + NADP+
   enzyme: 3beta-hydroxysteroid 3-dehydrogenase (EC 1.1.1.270) [Homo sapiens HSD3B1, AKR1C1, HSD17B7, DHRS11; Mus musculus Hsd3b1, Hsd3b4, Hsd3b5, Hsd17b7, Dhrs11; Saccharomyces cerevisiae S288C ERG27]; 3(or 17)beta-hydroxysteroid dehydrogenase (EC 1.1.1.51) [Homo sapiens AKR1C1, AKR1C2, AKR1C4, HSD17B1; Mus musculus Hsd17b1]; 17beta-estradiol 17-dehydrogenase (EC 1.1.1.62) [Homo sapiens AKR1C1, AKR1C2, AKR1C3, AKR1C4, HSD17B11, HSD17B12, HSD17B13, HSD17B1, HSD17B2, HSD17B3, HSD17B7, HSD17B8; Mus musculus Hsd17b11, Hsd17b12, Hsd17b13, Hsd17b1, Hsd17b2, Hsd17b3, Hsd17b7, Hsd17b8, Dhrs11, Hsd17b6, Hsd17b10]
   note: natural substrates
   ids: MetaCyc RXN66-319; BRENDA BS374946
Gene names in square brackets are Swiss-Prot proteins with that EC number.